MFR (cpd27444) in ModelSEED biochemistry

formula C34H40N4O15, charge -4, mass 748.0; SMILES [NH3+]Cc1cc(COc2ccc(CCNC(=O)CC[C@H](NC(=O)CC[C@H](NC(=O)CC[C@H](C(=O)[O-])[C@@H](CCC(=O)[O-])C(=O)[O-])C(=O)[O-])C(=O)[O-])cc2)co1; InChIKey CKRUWFDORAQSRC-QYOOZWMWSA-J

Synonyms: methanofuran; methanofuran a; methanofuranate tetraanion

MetaCyc METHANOFURAN; ChEBI 58151

Formed in:
- H+ + H4MPT + N-formylmethanofuran <=> MFR + N(5)-formyl-5,6,7,8-tetrahydromethanopterin (rxn49184)
- H2O + N-formylmethanofuran + 2 oxidized [2Fe-2S]-[ferredoxin] <=> CO2 + H+ + MFR + 2 reduced [2Fe-2S]-[ferredoxin] (rxn49309)
- H2O + N-formylmethanofuran => Formate + MFR (rxn49635)